Pathway: tRNA-queuosine biosynthesis
Organism: Trichodesmium erythraeum (strain IMS101)

Class: tRNA modification

Member: NADPH-dependent 7-cyano-7-deazaguanine reductase, gene queF (Tery_2098), UniProt Q113I7, EC 1.7.1.13
  7-aminomethyl-7-carbaguanine + 2 NADP(+) = 7-cyano-7-carbaguanine + 2 NADPH + 3 H(+) [RHEA:13409]
  Location: Cytoplasm
  Evidence for the pathway: by sequence model
